Automatic matches of the figure's words to Homo sapiens gene names (unchecked): RNF40, LIMK2, ROCK1, VAV3, PFN2, RHO

Caption: RNF40-driven H2B monoubiquitination is essential for transcriptional activation of the RHO/ROCK/LIMK pathway components and proper actin polymerization via trans-histone crosstalk of histone 3 lysine 4 trimethylation (H3K4me3). Loss of RNF40 impairs the H2Bub1-H3K4me3 trans-histone crosstalk, inducing H3K4me3 peak narrowing. Consequently, critical modulators of the actin dynamics are downregulated, impairing the formation of F-actin and focal adhesions complexes (FA) and ultimately reducing pro-survival signaling in HER2+-BC cells.
Paper: The histone H2B ubiquitin ligase RNF40 is required for HER2-driven mammary tumorigenesis. Florian Wegwitz, et al. Cell Death Dis. 2020 Oct;11(10):873. PMC7568723, F6
Pathway figure: Histone H2B ubiquitin ligase RNF40 is required for HER2-driven mammary tumorigenesis
